# desR regulon

Organism: Bacillus subtilis 168
Source: SubtiWiki

two-component response regulator

Activated targets (3):
Operon yvfR-yvfS
  - yvfR (BSU_34090), ABC transporter (ATP-binding protein): transcription activation
  - yvfS (BSU_34080), ABC transporter (transmembrane subunit): transcription activation
- des (BSU_19180), phospholipid desaturase

Regulator gene: two-component response regulator [DesK]
Locus: BSU_19200
